Acvrl1+Acvr2a
Organism: Mus musculus

Ligands in cell-cell communication lists:
- Bmp10 (Bone morphogenetic protein 10): listed by CellChatDB v2; BMP10 signalling; secreted signaling; KEGG: mmu04350; PMID 26893264, 25620979
- Gdf2 (Growth/differentiation factor 2): listed by CellChatDB v2; BMP10 signalling; secreted signaling; KEGG: mmu04350; PMID 26893264